D-Glyceraldehyde 3-phosphate + L-Arginine <=> L-N2-(2-Carboxyethyl)arginine + Orthophosphate
KEGG reaction R05465

## Equation
D-Glyceraldehyde 3-phosphate + L-Arginine <=> L-N2-(2-Carboxyethyl)arginine + Orthophosphate

## Compounds
- Orthophosphate (C00009, H3PO4)
- L-Arginine (C00062, C6H14N4O2)
- D-Glyceraldehyde 3-phosphate (C00118, C3H7O6P)
- L-N2-(2-Carboxyethyl)arginine (C06655, C9H18N4O4)

## Substrate-product pairs
- L-Arginine / L-N2-(2-Carboxyethyl)arginine (RC00215)

## Pathways
- Clavulanic acid biosynthesis (map00331)
- Metabolic pathways (map01100)
- Biosynthesis of secondary metabolites (map01110)

## Modules
- Clavaminate biosynthesis, arginine + glyceraldehyde-3P => clavaminate (M00674)

## Enzymes
- N2-(2-carboxyethyl)arginine synthase (EC 2.5.1.66)

## Orthologs
- N2-(2-carboxyethyl)arginine synthase (ceaS, K12673)

## Cross-references
- RHEA: 10559
